One lipid class (a kind of Dicarboxylic acids and derivatives), from SwissLipids.
SMILES: C(*C(CC(=O)[O-])O)([O-])=O

Together, these records describe 3-hydroxy dicarboxylic acids.